Vitamin B2 (riboflaavin) metabolism in Acetobacter fabarum
Subsystem of Ankrah2021 - Genome scale metabolic model of Drosophila gut microbe Acetobacter fabarum (BioModels MODEL2002040002), a genome-scale metabolic model of Acetobacter fabarum. It holds 3 reactions and 3 genes.

1. FMN adenylyltransferase (FMNAT), EC 2.7.7.2
   ATP + FMN + H+ -> FAD + Diphosphate  (cytoplasm)
   Genes: HK20_10160

2. FMN reductase (FMNRx), EC 1.5.1.41, 1.5.1.42, 1.5.1.-, 1.5.1.39
   FMN + H+ + NADH -> Reduced FMN + NAD+  (cytoplasm)
   Genes: HK20_01805

3. 5,6-dimethylbenzimidazole synthase (DMBZIDS2), EC 1.13.11.79
   Reduced FMN + H+ + NADH + O2 <-> Dialurate + 5,6-Dimethylbenzimidazole + D-Erythrose 4-phosphate + H2O + NAD+  (cytoplasm)
   Genes: HK20_02625